PIK3R5 (Homo sapiens): relations recorded in PANTHER
The pairs below are inferred automatically from reactions and complexes. Any citations are for those, not for the pair itself.

PIK3R5 catalyses a step that precedes the step catalysed by INPP5A [PMID 2174051, 7624799, 7713498, 8246984, 9113989, 10358929 and 2 more]; INPPL1 [PMID 1374684, 1381348, 2174051, 2466336, 2833705, 7543144 and 131 more].